Kinetic measurements of one enzymatic reaction
Also curated for: Lactobacillus plantarum EC 2.5.1.31 ditrans,polycis-undecaprenyl-diphosphate synthase [(2E,6E)-farnesyl-diphosphate specific] (PMID 728420).

Reaction: n Isopentenyl diphosphate + cis,trans-Farnesyl diphosphate <-> n Diphosphate + Polyprenyl diphosphate (SABIO-RK)